Curated chemical-gene interactions, Comparative Toxicogenomics Database
Organism: Homo sapiens

The compound results in decreased expression of protein:
- ERBB2, RAF1 (PMID 24450340)

The compound results in decreased phosphorylation of protein:
- AKT1 (PMID 24450340)

The compound affects the localization of protein:
- HSP90AA1 (PMID 24450340)

Effects on cell and tissue processes:
- the compound results in decreased cell population proliferation, in Cervix Uteri, Cell Line, Tumor (PMID 17624334)
- the compound results in decreased cell population proliferation, in K562 Cells (PMID 17624334)
- the compound results in decreased cell population proliferation, in U937 Cells (PMID 17624334)
- the compound results in decreased cell population proliferation, in Lung, Cell Line, Tumor (PMID 17624334, 24450340)
- the compound results in decreased cell population proliferation, in Ovary, Cell Line, Tumor (PMID 17624334)
- the compound results in decreased cell population proliferation, in Kidney, Cell Line, Tumor (PMID 17624334)
- the compound results in decreased cell population proliferation, in MCF-7 Cells (PMID 24450340)
- the compound results in decreased cellular response to unfolded protein, in MCF-7 Cells (PMID 24450340)
- the compound results in increased negative regulation of mitotic cell cycle, in U937 Cells (PMID 17624334)
- the compound results in decreased proton-transporting ATPase activity, rotational mechanism, in MCF-7 Cells (PMID 24450340)

Compound: cruentaren A (MeSH C516694)
